4-methylimidazole
Mus musculus, Comparative Toxicogenomics Database, MeSH C023439

4-methylimidazole results in decreased activity of protein:
- Gad1 (PMID 19730755)

Effects on cell and tissue processes:
- 4-methylimidazole inhibits the reaction [gamma-Aminobutyric Acid results in increased GABA receptor binding], in Brain, Synaptosomes, Membranes (PMID 19730755)
